L-ornithine biosynthesis I

Organisms with evidence: Arabidopsis thaliana
Source: PlantCyc 17.0

Identifier: GLUTORN-PWY
Pathway class: L-Ornithine Biosynthesis
Part of: L-arginine biosynthesis I (via L-ornithine)
Linked pathways: L-ornithine -> L-arginine biosynthesis I (via L-ornithine)
References: PMID 16122935

Summary:
The non-protein amino acid ornithine is an important precursor involved in the biosynthesis of several compounds including arginine and proline, and polyamines. In plants ornithine is believed to be synthesized from glutamate via acetylated intermediates [PMID 16122935]. Two alternative routes have been proposed, the liner pathway (depicted here), and the cyclic pathway (arginine biosynthesis II (acetyl cycle)). In the linear pathway, acetylornithine deacetylase (NAOD) is required for releasing ornithine from acetylornithine in the last step. NAOD activity has not been reported in plants however putative acetylornithine deacetlyase coding genes exist in plants [PMID 16122935].

Reaction steps:
1. acetyl-CoA + L-glutamate => N-acetyl-L-glutamate + coenzyme A + H+ (EC 2.3.1.1; N-ACETYLTRANSFER-RXN)
   no enzyme is linked to this step in the database
2. N-acetyl-L-glutamate + ATP <=> N-acetylglutamyl-phosphate + ADP (EC 2.7.2.8; ACETYLGLUTKIN-RXN)
   enzyme: acetylglutamate kinase [Arabidopsis thaliana], encoded by AT3G57560
3. H+ + N-acetylglutamyl-phosphate + NADPH <=> N-acetyl-L-glutamate 5-semialdehyde + NADP+ + phosphate (EC 1.2.1.38; N-ACETYLGLUTPREDUCT-RXN)
   no enzyme is linked to this step in the database
4. L-glutamate + N-acetyl-L-glutamate 5-semialdehyde <=> N-acetyl-L-ornithine + 2-oxoglutarate (EC 2.6.1.11; ACETYLORNTRANSAM-RXN)
   enzyme: Acetylornithine aminotransferase, chloroplastic/mitochondrial, encoded by AT1G80600
5. N-acetyl-L-ornithine + H2O => L-ornithine + acetate (EC 3.5.1.16; ACETYLORNDEACET-RXN)
   no enzyme is linked to this step in the database

Genes (2): AT3G57560, AT1G80600
